# CNOT4
Organism: Homo sapiens
Identifier: O95628
Protein name: CCR4-NOT transcription complex subunit 4

Regulation collected from pathway and interaction resources:
ATM (Serine-protein kinase ATM) acts on CNOT4 [SPIKE; PMID 17525332]
BIRC6+RPS27A complex activates CNOT4 [SIGNOR; PMID 34199813]
BIRC6+UBA52 complex activates CNOT4 [SIGNOR; PMID 34199813]
BIRC6+UBB complex activates CNOT4 [SIGNOR; PMID 34199813]
BIRC6+UBC complex activates CNOT4 [SIGNOR; PMID 34199813]
RPS27A+UBE2A complex activates CNOT4 [SIGNOR; PMID 34199813]
RPS27A+UBE2B complex activates CNOT4 [SIGNOR; PMID 34199813]
RPS27A+UBE2C complex activates CNOT4 [SIGNOR; PMID 34199813]
RPS27A+UBE2D1 complex activates CNOT4 [SIGNOR; PMID 34199813]
RPS27A+UBE2D2 complex activates CNOT4 [SIGNOR; PMID 34199813]
RPS27A+UBE2D3 complex activates CNOT4 [SIGNOR; PMID 34199813]
RPS27A+UBE2D4 complex activates CNOT4 [SIGNOR; PMID 34199813]
RPS27A+UBE2E1 complex activates CNOT4 [SIGNOR; PMID 34199813]
RPS27A+UBE2E2 complex activates CNOT4 [SIGNOR; PMID 34199813]
RPS27A+UBE2E3 complex activates CNOT4 [SIGNOR; PMID 34199813]
RPS27A+UBE2G1 complex activates CNOT4 [SIGNOR; PMID 34199813]
RPS27A+UBE2G2 complex activates CNOT4 [SIGNOR; PMID 34199813]
RPS27A+UBE2H complex activates CNOT4 [SIGNOR; PMID 34199813]
RPS27A+UBE2I complex activates CNOT4 [SIGNOR; PMID 34199813]
RPS27A+UBE2J1 complex activates CNOT4 [SIGNOR; PMID 34199813]
RPS27A+UBE2J2 complex activates CNOT4 [SIGNOR; PMID 34199813]
RPS27A+UBE2K complex activates CNOT4 [SIGNOR; PMID 34199813]
RPS27A+UBE2L3 complex activates CNOT4 [SIGNOR; PMID 34199813]
RPS27A+UBE2L5 complex activates CNOT4 [SIGNOR; PMID 34199813]
RPS27A+UBE2L6 complex activates CNOT4 [SIGNOR; PMID 34199813]
RPS27A+UBE2M complex activates CNOT4 [SIGNOR; PMID 34199813]
RPS27A+UBE2N complex activates CNOT4 [SIGNOR; PMID 34199813]
RPS27A+UBE2NL complex activates CNOT4 [SIGNOR; PMID 34199813]
RPS27A+UBE2Q1 complex activates CNOT4 [SIGNOR; PMID 34199813]
RPS27A+UBE2Q2 complex activates CNOT4 [SIGNOR; PMID 34199813]
RPS27A+UBE2R2 complex activates CNOT4 [SIGNOR; PMID 34199813]
RPS27A+UBE2S complex activates CNOT4 [SIGNOR; PMID 34199813]
RPS27A+UBE2T complex activates CNOT4 [SIGNOR; PMID 34199813]
RPS27A+UBE2U complex activates CNOT4 [SIGNOR; PMID 34199813]
RPS27A+UBE2V1 complex activates CNOT4 [SIGNOR; PMID 34199813]
RPS27A+UBE2V2 complex activates CNOT4 [SIGNOR; PMID 34199813]
RPS27A+UBE2W complex activates CNOT4 [SIGNOR; PMID 34199813]
RPS27A+UBE2Z complex activates CNOT4 [SIGNOR; PMID 34199813]
UBA52+UBE2A complex activates CNOT4 [SIGNOR; PMID 34199813]
UBA52+UBE2B complex activates CNOT4 [SIGNOR; PMID 34199813]
UBA52+UBE2C complex activates CNOT4 [SIGNOR; PMID 34199813]
UBA52+UBE2D1 complex activates CNOT4 [SIGNOR; PMID 34199813]
UBA52+UBE2D2 complex activates CNOT4 [SIGNOR; PMID 34199813]
UBA52+UBE2D3 complex activates CNOT4 [SIGNOR; PMID 34199813]
UBA52+UBE2D4 complex activates CNOT4 [SIGNOR; PMID 34199813]
UBA52+UBE2E1 complex activates CNOT4 [SIGNOR; PMID 34199813]
UBA52+UBE2E2 complex activates CNOT4 [SIGNOR; PMID 34199813]
UBA52+UBE2E3 complex activates CNOT4 [SIGNOR; PMID 34199813]
UBA52+UBE2G1 complex activates CNOT4 [SIGNOR; PMID 34199813]
UBA52+UBE2G2 complex activates CNOT4 [SIGNOR; PMID 34199813]
UBA52+UBE2H complex activates CNOT4 [SIGNOR; PMID 34199813]
UBA52+UBE2I complex activates CNOT4 [SIGNOR; PMID 34199813]
UBA52+UBE2J1 complex activates CNOT4 [SIGNOR; PMID 34199813]
UBA52+UBE2J2 complex activates CNOT4 [SIGNOR; PMID 34199813]
UBA52+UBE2K complex activates CNOT4 [SIGNOR; PMID 34199813]
UBA52+UBE2L3 complex activates CNOT4 [SIGNOR; PMID 34199813]
UBA52+UBE2L5 complex activates CNOT4 [SIGNOR; PMID 34199813]
UBA52+UBE2L6 complex activates CNOT4 [SIGNOR; PMID 34199813]
UBA52+UBE2M complex activates CNOT4 [SIGNOR; PMID 34199813]
UBA52+UBE2N complex activates CNOT4 [SIGNOR; PMID 34199813]
UBA52+UBE2NL complex activates CNOT4 [SIGNOR; PMID 34199813]
UBA52+UBE2Q1 complex activates CNOT4 [SIGNOR; PMID 34199813]
UBA52+UBE2Q2 complex activates CNOT4 [SIGNOR; PMID 34199813]
UBA52+UBE2R2 complex activates CNOT4 [SIGNOR; PMID 34199813]
UBA52+UBE2S complex activates CNOT4 [SIGNOR; PMID 34199813]
UBA52+UBE2T complex activates CNOT4 [SIGNOR; PMID 34199813]
UBA52+UBE2U complex activates CNOT4 [SIGNOR; PMID 34199813]
UBA52+UBE2V1 complex activates CNOT4 [SIGNOR; PMID 34199813]
UBA52+UBE2V2 complex activates CNOT4 [SIGNOR; PMID 34199813]
UBA52+UBE2W complex activates CNOT4 [SIGNOR; PMID 34199813]
UBA52+UBE2Z complex activates CNOT4 [SIGNOR; PMID 34199813]
UBB+UBE2A complex activates CNOT4 [SIGNOR; PMID 34199813]
UBB+UBE2B complex activates CNOT4 [SIGNOR; PMID 34199813]
UBB+UBE2C complex activates CNOT4 [SIGNOR; PMID 34199813]
UBB+UBE2D1 complex activates CNOT4 [SIGNOR; PMID 34199813]
UBB+UBE2D2 complex activates CNOT4 [SIGNOR; PMID 34199813]
UBB+UBE2D3 complex activates CNOT4 [SIGNOR; PMID 34199813]
UBB+UBE2D4 complex activates CNOT4 [SIGNOR; PMID 34199813]
UBB+UBE2E1 complex activates CNOT4 [SIGNOR; PMID 34199813]
UBB+UBE2E2 complex activates CNOT4 [SIGNOR; PMID 34199813]
UBB+UBE2E3 complex activates CNOT4 [SIGNOR; PMID 34199813]
UBB+UBE2G1 complex activates CNOT4 [SIGNOR; PMID 34199813]
UBB+UBE2G2 complex activates CNOT4 [SIGNOR; PMID 34199813]
UBB+UBE2H complex activates CNOT4 [SIGNOR; PMID 34199813]
UBB+UBE2I complex activates CNOT4 [SIGNOR; PMID 34199813]
UBB+UBE2J1 complex activates CNOT4 [SIGNOR; PMID 34199813]
UBB+UBE2J2 complex activates CNOT4 [SIGNOR; PMID 34199813]
UBB+UBE2K complex activates CNOT4 [SIGNOR; PMID 34199813]
UBB+UBE2L3 complex activates CNOT4 [SIGNOR; PMID 34199813]
UBB+UBE2L5 complex activates CNOT4 [SIGNOR; PMID 34199813]
UBB+UBE2L6 complex activates CNOT4 [SIGNOR; PMID 34199813]
UBB+UBE2M complex activates CNOT4 [SIGNOR; PMID 34199813]
UBB+UBE2N complex activates CNOT4 [SIGNOR; PMID 34199813]
UBB+UBE2NL complex activates CNOT4 [SIGNOR; PMID 34199813]
UBB+UBE2Q1 complex activates CNOT4 [SIGNOR; PMID 34199813]
UBB+UBE2Q2 complex activates CNOT4 [SIGNOR; PMID 34199813]
UBB+UBE2R2 complex activates CNOT4 [SIGNOR; PMID 34199813]
UBB+UBE2S complex activates CNOT4 [SIGNOR; PMID 34199813]
UBB+UBE2T complex activates CNOT4 [SIGNOR; PMID 34199813]
UBB+UBE2U complex activates CNOT4 [SIGNOR; PMID 34199813]
UBB+UBE2V1 complex activates CNOT4 [SIGNOR; PMID 34199813]
UBB+UBE2V2 complex activates CNOT4 [SIGNOR; PMID 34199813]
UBB+UBE2W complex activates CNOT4 [SIGNOR; PMID 34199813]
UBB+UBE2Z complex activates CNOT4 [SIGNOR; PMID 34199813]
UBC+UBE2A complex activates CNOT4 [SIGNOR; PMID 34199813]
UBC+UBE2B complex activates CNOT4 [SIGNOR; PMID 34199813]
UBC+UBE2C complex activates CNOT4 [SIGNOR; PMID 34199813]
UBC+UBE2D1 complex activates CNOT4 [SIGNOR; PMID 34199813]
UBC+UBE2D2 complex activates CNOT4 [SIGNOR; PMID 34199813]
UBC+UBE2D3 complex activates CNOT4 [SIGNOR; PMID 34199813]
UBC+UBE2D4 complex activates CNOT4 [SIGNOR; PMID 34199813]
UBC+UBE2E1 complex activates CNOT4 [SIGNOR; PMID 34199813]
UBC+UBE2E2 complex activates CNOT4 [SIGNOR; PMID 34199813]
UBC+UBE2E3 complex activates CNOT4 [SIGNOR; PMID 34199813]
UBC+UBE2G1 complex activates CNOT4 [SIGNOR; PMID 34199813]
UBC+UBE2G2 complex activates CNOT4 [SIGNOR; PMID 34199813]
UBC+UBE2H complex activates CNOT4 [SIGNOR; PMID 34199813]
UBC+UBE2I complex activates CNOT4 [SIGNOR; PMID 34199813]
UBC+UBE2J1 complex activates CNOT4 [SIGNOR; PMID 34199813]
UBC+UBE2J2 complex activates CNOT4 [SIGNOR; PMID 34199813]
UBC+UBE2K complex activates CNOT4 [SIGNOR; PMID 34199813]
UBC+UBE2L3 complex activates CNOT4 [SIGNOR; PMID 34199813]
UBC+UBE2L5 complex activates CNOT4 [SIGNOR; PMID 34199813]
UBC+UBE2L6 complex activates CNOT4 [SIGNOR; PMID 34199813]
UBC+UBE2M complex activates CNOT4 [SIGNOR; PMID 34199813]
UBC+UBE2N complex activates CNOT4 [SIGNOR; PMID 34199813]
UBC+UBE2NL complex activates CNOT4 [SIGNOR; PMID 34199813]
UBC+UBE2Q1 complex activates CNOT4 [SIGNOR; PMID 34199813]
UBC+UBE2Q2 complex activates CNOT4 [SIGNOR; PMID 34199813]
UBC+UBE2R2 complex activates CNOT4 [SIGNOR; PMID 34199813]
UBC+UBE2S complex activates CNOT4 [SIGNOR; PMID 34199813]
UBC+UBE2T complex activates CNOT4 [SIGNOR; PMID 34199813]
UBC+UBE2U complex activates CNOT4 [SIGNOR; PMID 34199813]
UBC+UBE2V1 complex activates CNOT4 [SIGNOR; PMID 34199813]
UBC+UBE2V2 complex activates CNOT4 [SIGNOR; PMID 34199813]
UBC+UBE2W complex activates CNOT4 [SIGNOR; PMID 34199813]
UBC+UBE2Z complex activates CNOT4 [SIGNOR; PMID 34199813]
AR (Androgen receptor) regulates transcription of CNOT4 [HTRIdb; PMID 20610535]
E2F4 (Transcription factor E2F4) regulates transcription of CNOT4 [HTRIdb; PMID 17531812]
Binding partners, no direction known: CNOT1 [BioGRID, HINT, HPRD, Lit-BM-17, MPPI; PMID 29802328, 10637334, 11823428, 30692204]; UBE2D2 [HINT, HPRD, Lit-BM-17, SPIKE; PMID 11823428, 15001359, 15062086, 16365295, 26575292, 19690564]; UBE2E1 [HINT, HPRD, Lit-BM-17; PMID 11823428, 15001359]; UBE2E3 [HINT, HPRD, Lit-BM-17, SPIKE; PMID 11823428, 15001359, 19690564]

Intercellular roles and location: intracellular